Curated chemical-gene interactions, Comparative Toxicogenomics Database
Organism: Homo sapiens

The compound results in decreased activity of protein:
- MAOA (PMID 2296014)

Compound: salsoline (MeSH C032837)
